Salb-GEM: Fatty acid activation
Organism: Streptomyces albus J1074
5 reactions and 9 genes.
The model file names no subsystems; reactions are grouped by the subsystem or pathway that their identifiers have in BiGG, VMH, KEGG or MetaCyc, so a group may be only a fragment of its pathway.

- ATP + CoA + Hexadecanoate (n-C16:0) -> AMP + Palmitoyl-CoA (n-C16:0CoA) + Diphosphate in the cytoplasm. fatty-acid-CoA ligase (hexadecanoate) (EC 6.2.1.3), encoded by XNR_0345 or XNR_0403 or XNR_0643 or XNR_0644 or XNR_2647 or XNR_2902 or XNR_3583 or XNR_4377 or XNR_4749. Included by getModelFromHomology
- ATP + CoA + Hexadecenoate (n-C16:1) -> AMP + Hexadecenoyl-CoA (n-C16:1CoA) + Diphosphate in the cytoplasm. fatty-acid-CoA ligase (hexadecenoate) (EC 6.2.1.3), encoded by XNR_0345 or XNR_0403 or XNR_0643 or XNR_0644 or XNR_2647 or XNR_2902 or XNR_3583 or XNR_4377 or XNR_4749. Included by getModelFromHomology
- ATP + CoA + octadecanoate (n-C18:0) -> AMP + Diphosphate + Stearoyl-CoA (n-C18:0CoA) in the cytoplasm. fatty-acid-CoA ligase (octadecanoate) (EC 6.2.1.3), encoded by XNR_0345 or XNR_0403 or XNR_0643 or XNR_0644 or XNR_2647 or XNR_2902 or XNR_3583 or XNR_4377 or XNR_4749. Included by getModelFromHomology
- ATP + CoA + octadecenoate (n-C18:1) -> AMP + Octadecenoyl-CoA (n-C18:1CoA) + Diphosphate in the cytoplasm. fatty-acid-CoA ligase (octadecenoate) (EC 6.2.1.3), encoded by XNR_0345 or XNR_0403 or XNR_0643 or XNR_0644 or XNR_2647 or XNR_2902 or XNR_3583 or XNR_4377 or XNR_4749. Included by getModelFromHomology
- ATP + CoA + octanoate (n-C8:0) -> AMP + Octanoyl-CoA (n-C8:0CoA) + Diphosphate in the cytoplasm. fatty-acid-CoA ligase (octanoate) (EC 6.2.1.3), encoded by XNR_0345 or XNR_0403 or XNR_0643 or XNR_0644 or XNR_2647 or XNR_2902 or XNR_3583 or XNR_4377 or XNR_4749. Included by getModelFromHomology